PLAUR: pathway-derived functional interactions
Reactome functional interaction network. Organism: Homo sapiens.

- PLAUR acts on [activation] EGFR, SRC.
- PLAUR acts on [catalysis] HRG.
- PLAUR acts on and is acted on by [activation, catalysis] PLG.
- PLAUR is acted on by [activation, same complex, shared input] PLAU.
- PLAUR is acted on by [activation] CTRC, CTSG, ELANE, GPLD1, KLK4, LRP1, MMP12, VLDLR.
- PLAUR is acted on by [catalysis, same complex, shared input] SERPINB2, SERPINE1.
- PLAUR is acted on by [catalysis] GPAA1, PGAP1, PIGK, PIGS, PIGT, PIGU.
- PLAUR is functionally linked, without direction, to [same complex, same reaction, shared input] ITGA3, ITGB1.
- PLAUR is functionally linked, without direction, to [same complex, shared input] FGA, FGB, FGG, FN1, FPR1, FPR2, FPR3, ITGA5, ITGAM, ITGAV, ITGB2, ITGB3, ITGB5, NCL, VTN.
- PLAUR is functionally linked, without direction, to [shared input] PDGFRB.